# TCF4-CTNNB1-CREBBP complex

Organism: Homo sapiens

## Subunits
CREB-binding protein (CREBBP, UniProt Q92793), EC 2.3.1.48. Acetylates histones, giving a specific tag for transcriptional activation. Also acetylates non-histone proteins, like NCOA3 and FOXO1. Binds specifically to phosphorylated CREB and enhances its transcriptional activity toward cAMP-responsive genes. Acts as a coactivator of ALX1 in the presence of EP300.
Catenin beta-1 (CTNNB1, UniProt P35222). Involved in signal transduction through the Wnt pathway. Nuclear beta-catenin it involved in transcriptional regulation by association with transcription factors of the TCF/LEF family
Transcription factor 4 (TCF4, UniProt P15884). Transcription factor that binds to the immunoglobulin enchancer Mu-E5/KE5-motif. Involved in the initiation of neuronal differentiation. Activates transcription by binding to the E box (5'-CANNTG-3'). Binds to the E-box present in the somatostatin receptor 2 initiator element (SSTR2-INR) to activate transcription (By similarity). Preferentially binds to either 5'-ACANNTGT-3' or 5'-CCANNTGG-3'.